Nlg2
Organism: Drosophila melanogaster

Receptors in cell-cell communication lists:
1. Nrx-1 (Neurexin 1): listed by FlyPhoneDB2; other; high rank; annotation